NAD(+) biosynthesis in Shewanella baltica (strain OS223)

Class: Cofactor biosynthesis

Sub-pathway: deamido-NAD(+) from nicotinate D-ribonucleotide
Step 1 of 1: Probable nicotinate-nucleotide adenylyltransferase, gene nadD (Sbal223_1095), UniProt B8E4X4, EC 2.7.7.18
  nicotinate beta-D-ribonucleotide + ATP + H(+) = deamido-NAD(+) + diphosphate [RHEA:22860]
  Function: Catalyzes the reversible adenylation of nicotinate mononucleotide (NaMN) to nicotinic acid adenine dinucleotide (NaAD).
  Evidence for the pathway: by sequence model

Sub-pathway: NAD(+) from deamido-NAD(+) (ammonia route)
Step 1 of 1: NH(3)-dependent NAD(+) synthetase, gene nadE (Sbal223_1803), UniProt B8E735, EC 6.3.1.5
  deamido-NAD(+) + NH4(+) + ATP = AMP + diphosphate + NAD(+) + H(+) [RHEA:21188]
  Function: Catalyzes the ATP-dependent amidation of deamido-NAD to form NAD. Uses ammonia as a nitrogen source.
  Evidence for the pathway: by sequence model
